Pathway figure: Biosynthesis of the sialyl-Tn antigen
Paper: Mucin-type O-glycans in human colon and breast cancer: glycodynamics and functions. Inka Brockhausen. EMBO Rep. 2006 Jun;7(6):599-604. PMC1479595, F1
Possible Homo sapiens genes, matched automatically to the figure's text: TNXB, TNR, TNN, THRA, TNC, THRB

Caption: Biosynthesis of the sialyl-Tn antigen. In the biosynthetic pathway that forms the sialyl-Tn (STn) antigen, a family of polypeptide N-acetylgalactosamine (GalNAc)-transferases (ppGalNAcT) initially adds a GalNAc residue to Ser or Thr of the peptide. This is followed by the addition of sialic acid in α2-6 linkage to GalNAc, catalysed by a family of α6-sialyltransferases (ST6GalNAc), and produces the STn antigen. Although GalNAc can be further converted to core structures, STn can only be a substrate for an O-acetylation reaction to produce O-acetyl-STn that is not recognized by anti-STn antibodies. Bars across the arrows indicate a block in the biosynthetic pathway.
